Cysteine Oxidation Reactions Catalyzed by a Mononuclear Non-heme Iron Enzyme (OvoA) in Ovothiol Biosynthesis
Cysteine Oxidation Reactions Catalyzed by a Mononuclear Non-heme Iron Enzyme (OvoA) in Ovothiol Biosynthesis. Heng Song, et al. Org Lett. 2014 Apr 18;16(8):2122-2125. PMC3998768, Scheme 1

. Proposed Ergothioneine Biosynthetic Pathway and Recently Discovered Novel OvoA Reactivities.
